SLC9A2 (solute carrier family 9 (sodium/hydrogen exchanger), member 2)
Signalling relations curated in SPIKE. Organism: Homo sapiens.

Interacts with: CFTR (Y2H) [PMID 17145710]